Published model iJS747: Citric Acid Cycle
Organism: Geobacter sulfurreducens PCA
6 reactions and 9 genes.
The model file names no subsystems; reactions are grouped by the subsystem or pathway that their identifiers have in BiGG, VMH, KEGG or MetaCyc, so a group may be only a fragment of its pathway.

1. fumarase (FUM), EC 4.2.1.2
   fum + h2o <=> mal-L  (cytoplasm)
   Genes: GSU0994

2. malate dehydrogenase (MDH), EC 1.1.1.299, 1.1.1.37
   mal-L + nad <=> h + nadh + oaa  (cytoplasm)
   Genes: GSU1466

3. citrate synthase (CS), EC 2.3.3.1, 2.3.3.16, 2.3.3.3
   accoa + h2o + oaa => cit + coa + h  (cytoplasm)
   Genes: GSU1106

4. aconitase (ACONT), EC 4.2.1.3
   cit <=> icit  (cytoplasm)
   Genes: GSU0846 or GSU1660 or GSU2445

5. isocitrate dehydrogenase (NADP) (ICDHy)
   icit + nadp <=> akg + co2 + nadph  (cytoplasm)
   Genes: GSU1465

6. succinyl-CoA synthetase (ADP-forming) (SUCOAS), EC 6.2.1.5
   atp + coa + succ <=> adp + pi + succoa  (cytoplasm)
   Genes: GSU1059 and GSU1058